Ligand: inhibin, alpha (INHA / activin A)
Organism: Homo sapiens

Receptors in cell-cell communication lists:
ACVR 1/1B/2/2B: listed by Kirouac 2010